In silico Gene Set and Pathway Enrichment Analyses Highlight Involvement of Ion Transport in Cholinergic Pathways in Autism: Rationale for Nutritional Intervention
In silico Gene Set and Pathway Enrichment Analyses Highlight Involvement of Ion Transport in Cholinergic Pathways in Autism: Rationale for Nutritional Intervention. Audrey Olson, et al. Front Neurosci. 2021;15:648410. PMC8093449, F4

Clearance of acetylcholine from the synapse by acetylcholinesterase. Acetylcholine (ACh) is delivered to the synapse as a result of vesicle exocytosis from pre-synaptic neuronal signaling and a release of the recycled acetylcholine from the postsynaptic neuron’s cholinergic receptors. In the synaptic cleft, acetylcholinesterase (ACHE) then degrades acetylcholine. Resulting choline is then taken back by the presynaptic neuron to be recycled in order to make more acetylcholine for future signaling. This figure was extracted from Pathway Studio’s curated pathways and was edited according to the needs of this study.
